ZNF649: pathway-derived functional interactions
Reactome functional interaction network. Organism: Homo sapiens.

ZNF649 is acted on by [expression control] YY1.